Class: protein

Ligands:
- Approved drug: omalizumab (antibody, binding; pKd 7.8; human; PMID 36167830)
- Approved drug: omalizumab (antibody, binding, selective; pKd 8.2; human; PMID 25200415)
- Approved drug: omalizumab (antibody, binding; pKd 7.6; human)
- ligelizumab (antibody, binding, selective; pKd 9.9-11.8; human; PMID 25200415)
- ozureprubart (antibody, binding; pIC50 9.3; human; PMID 33329588)
- ozureprubart (antibody, binding; pKd 8.5; human; PMID 33329588)
- quilizumab (antibody, binding, selective; pKd 8.8; human)
- YH35324 (fusion protein, binding; pKd 9.7; human; PMID 36167830)

Target: immunoglobulin heavy constant epsilon
Family: Immunoglobulins
Genes: human IGHE; mouse Igh-7